Kinetic measurements of one enzymatic reaction
Ovis aries: L-iditol 2-dehydrogenase (EC 1.1.1.14).
  forward direction; rate law Michaelis-Menten; pH 8, 30 °C; concentration(NAD+) 0.002 M, concentration(3-Fluoro-D-sorbitol) 0 to 0.31 M, kcat 5.833 ± 0.1333 s^-1, kcat/Km(3-Fluoro-D-sorbitol) 376.7 ± 13.33 M^-1 s^-1, Km(3-Fluoro-D-sorbitol) 0.0155 ± 0.0008 M

Reaction: NAD+ + 3-Fluoro-D-sorbitol <-> NADH + H+ + 3-Fluoro-D-fructose (SABIO-RK)